A drug group

Class
Neuropsychiatric agent
DG03200  Antipsychotic agent
DG01905  Phenothiazine antipsychotics

This drug group is Acepromazine.
KEGG drug group DG00870

Members
D07065  Acepromazine (INN)
D02604  Acepromazine maleate (USP)

Comment
ATC code: N05AA04
